Organism: Homo sapiens
Source: PhosphoSitePlus regulatory sites

Modified sites with a known effect (1):
- S433 phosphorylation: PMNTRRSsVGVGVVE | domain Kelch_1 | function: protein stabilization; molecular association, regulation; ubiquitination; protein conformation | process: signaling pathway regulation | protein binding: WNK4 (disrupted) | PMID 25313067; 26435498; 27727489; 27942049; 30718414

Protein: KLHL3 (kelch like family member 3)
Protein type: Actin-binding; Cytoskeletal
UniProt: Q9UH77
